Reaction: N-carbamoylsarcosine + 2 H(+) + ADP + phosphate = N-methylhydantoin + ATP + 2 H2O
Mass and charge balanced.
Compounds:
- N-carbamoylsarcosine (MNXM1760; chebi:57490), C4H7N2O3, charge -1, SMILES CN(CC(=O)[O-])C(N)=O
- H(+) (MNXM1; mnx:PROTON), H, charge 1, SMILES [H+]
- ADP (MNXM40333; chebi:456216), C10H12N5O10P2, charge -3, SMILES NC1=NC=NC2=C1N=CN2[C@@H]1O[C@H](COP(=O)([O-])OP(=O)([O-])[O-])[C@@H](O)[C@H]1O
- phosphate (MNXM9; chebi:43474), HO4P, charge -2, SMILES [H]OP(=O)([O-])[O-]
- N-methylhydantoin (MNXM1762; chebi:16354), C4H6N2O2, charge 0, SMILES CN1CC(=O)NC1=O
- ATP (MNXM3; chebi:30616), C10H12N5O13P3, charge -4, SMILES NC1=NC=NC2=C1N=CN2[C@@H]1O[C@H](COP(=O)([O-])OP(=O)([O-])OP(=O)([O-])[O-])[C@@H](O)[C@H]1O
- H2O (WATER; mnx:WATER), H2O, charge 0, SMILES [H]O[H]

The same reaction in each source database:
- KEGG: ATP + N-Methylhydantoin + 2 H2O <=> ADP + Orthophosphate + N-Carbamoylsarcosine
- MetaCyc: 2 H2O + N-methylhydantoin + ATP => 2 H+ + N-carbamoylsarcosine + phosphate + ADP
- Rhea: N-methylhydantoin + ATP + 2 H2O = N-carbamoylsarcosine + ADP + phosphate + 2 H(+)
- ModelSEED: 2 H2O + ATP + N-Methylhydantoin = ADP + Phosphate + 2 H+ + N-Carbamoylsarcosine

Names: N-methylimidazolidine-2,4-dione amidohydrolase (ATP-hydrolysing); N-Methylimidazolidine-2,4-dione amidohydrolase (ATP-hydrolysing); N-methylhydantoin amidohydrolase; N-methylhydantoin hydrolase; N-methylhydantoinase; N-methylhydantoinase (ATP-hydrolysing); R03187; methylhydantoin amidase; N-methylhydantoinase (ATP-hydrolyzing)
EC numbers: 3.5.2.14 (N-methylhydantoinase (ATP-hydrolyzing))
Source identifiers: KEGG R03187, MetaCyc 3.5.2.14-RXN, Rhea 11720, ModelSEED rxn02281
MetaNetX MNXR108009
